Type: protein
Organism: Homo sapiens

Targets:
1. [this protein] up-regulates the activity of ACACA by dephosphorylation at Ser80. PMID 25050742
2. [this protein] up-regulates BANF1 by dephosphorylation at Ser4. PMID 16495336, PMID 24265311
3. [this protein] up-regulates the activity of RELA by dephosphorylation at Thr435. PMID 15073167
4. [this protein] up-regulates the activity of TP53BP1 by dephosphorylation at Thr1609, Ser1618. PMID 24703952
5. [this protein] down-regulates the activity of CDK1 by dephosphorylation. PMID 18347064
6. [this protein] down-regulates the activity of HDAC3 by dephosphorylation at Ser424. PMID 15805470
7. [this protein] down-regulates the activity of NDEL1 by dephosphorylation at Thr219. PMID 18347064
8. [this protein] down-regulates the activity of PLK1 by dephosphorylation at Ser137. PMID 35546066
9. [this protein] down-regulates the activity of TRIM28 by dephosphorylation. PMID 22732494

Regulator: PPP4C
Identifier: P60510
Protein name: Serine/threonine-protein phosphatase 4 catalytic subunit